Proposed model of S100A8/9 induction
Prostaglandins and calprotectin are genetically and functionally linked to the Inflammatory Bowel Diseases. Mohamad Karaky, et al. PLoS Genet. 2022 Sep;18(9):e1010189. PMC9536535, F7

PTGIR and PTGER4 are activated by their ligands (PGI2 and PGE2 respectively) turning on the AC which converts ATP into cAMP; cAMP activates PKA which in turn triggers STAT3 by phosphorylation. STAT3 binds to the promoters () of S100A8 and S100A9 inducing their expression. TLR4 and when activated by its ligand LPS, activates the JAK2-STAT3 pathway which induces the expression of S100A8/9 and inhibits NF-kB. We have shown the induction of S100A8/9 genes in THP-1 activated by LPS (). ZBTB40 could potentially bind directly to the S100A8/9 promoters inducing their expression and/or to the PLA2G1B promoter (by Encode) activating its expression. PLA2G1B encodes an enzyme that initiates the PG synthesis including PGI2 and PGE2 which bind PTGIR and PTGER4 respectively, inducing S100A8/S100A9 (see above). Based on RNAseq data, expression of NFKB1 in THP-1 induces the expression of EBI3 (one of the top 5 HITS) () most likely via direct binding to the EBI3 promoter by RELB subunit. EBI3 encodes the interleukine-27 subunit beta, which can bind to IL27R and activate JAK/STAT3 pathway [,]. In addition, NFKB1 induces the expression of PTGIR (<2 FC, RNAseq data) and by LPS (). RELB binds directly to PTGIR promoter (by Encode).

Possible Homo sapiens genes, matched automatically to the figure's text: TLR4, EBI3, IL27, STAT3, PTGER4, S100A8, PTGIR, ZBTB40, PLA2G1B
Possible Mus musculus genes, matched automatically to the figure's text: Tlr4, Ebi3, Il27, Stat3, Ptger4, S100a8, ac, Ptgir, Zbtb40, Pla2g1b
